Relations of Homo sapiens GFAP in Comparative Toxicogenomics Database, through Pathway Commons
Gene-to-gene relations here were derived automatically, often by joining two papers through a shared chemical. They need not mean that one gene acts on the other.

GFAP has its expression controlled by APP; BDNF [PMID 33713149]; EPO [PMID 18711747]; GDNF [PMID 33713149]; IL1B [PMID 20217200]; TGFB3 [PMID 33713149].
GFAP is affected by 1,1-bis(2-aminoethyl)-2-hydroxy-3-oxotriazane [PMID 16580782]; 15-deoxy-delta(12,14)-prostaglandin J2 [PMID 15254749]; 2-palmitoylglycerol [PMID 37199045]; 3',5'-cyclic AMP [PMID 33713149]; 6alpha-methylprednisolone [PMID 18509235]; 9-cis-retinoic acid [PMID 36805303]; Aflatoxin B2 alpha [PMID 30157460]; Arsenic [PMID 25304211]; Glyphosate [PMID 35485992, 36332718]; L-ascorbic acid [PMID 33713149]; N(alpha)-methyl-L-tryptophan [PMID 31054353]; Resveratrol [PMID 22530672, 23557933, 23651583]; Tanshinone I [PMID 16955220]; abacavir [PMID 19358275]; acetylsalicylic acid [PMID 16516312, 21353610]; acrylamide [PMID 19426797, 32763439, 36328537]; all-trans-retinoic acid [PMID 11311979, 16944780, 17960384, 18098270, 19001730, 23903816 and 2 more]; ammonia [PMID 20217200]; amphetamine [PMID 15183010, 15814102]; aristolochic acid A [PMID 33212167]; atrazine [PMID 34146662, 36841081]; benzo[a]pyrene [PMID 20127859, 22316170, 27901495]; benzo[e]pyrene [PMID 30157460]; bisphenol A [PMID 35069845]; cadmium dichloride [PMID 21796402].
GFAP is affected by cannabidiol [PMID 30096889]; capsaicin [PMID 18405923]; carmustine [PMID 15980968]; chlorpyrifos [PMID 16675515, 31136966]; clotrimazole [PMID 10223459]; cocaine [PMID 15814102]; colforsin daropate hydrochloride [PMID 34897981]; cyprodinil [PMID 31939705]; dexamethasone [PMID 22048647]; ethanol [PMID 17888892, 20621659, 23500890, 34728274]; folic acid [PMID 21867686, 25629700]; haloperidol [PMID 34122009]; ivermectin [PMID 32959892]; kainic acid; lead(0) [PMID 28903495, 34165617, 34742682]; lithium chloride [PMID 23872260]; mepanipyrim [PMID 31939705]; methapyrilene [PMID 30157460]; methylmercury chloride [PMID 22863855, 27729293, 31378766]; paclitaxel [PMID 16854522, 17005179, 18098270]; paraquat [PMID 21688324, 24521700, 25314302, 28467894, 29454966, 30280190 and 1 more]; perfluorohexanesulfonic acid [PMID 25812627]; perfluorononanoic acid [PMID 25812627]; perfluorooctane-1-sulfonic acid [PMID 25812627]; perfluorooctanoic acid [PMID 25812627].
GFAP is affected by pyrimethanil [PMID 31939705]; pyrroloquinoline quinone [PMID 28578007]; sodium arsenite [PMID 19615344, 29228391, 32531574, 37682722]; temozolomide [PMID 22530672]; testosterone [PMID 33359661]; triclosan [PMID 30510588]; trimethyltin [PMID 24002884, 27729293]; valproic acid [PMID 29154799]; wogonin [PMID 23872260].